One subsystem of iSFV_1184, a genome-scale metabolic model of Shigella flexneri 5 str. 8401: 56 reactions and 43 genes.

1. Core oligosaccharide lipid A transport via ABC system (periplasm)
   ATP [cytosol] + Core oligosaccharide lipid A [cytosol] + H2O [cytosol] => ADP [cytosol] + Core oligosaccharide lipid A [periplasm] + H+ [cytosol] + Phosphate [cytosol]
   Genes: msbA [SFV_0915]

2. Core oligosaccharide lipid A transport via ABC system (periplasm to extracellular)
   ATP [cytosol] + Core oligosaccharide lipid A [periplasm] + H2O [cytosol] => ADP [cytosol] + Core oligosaccharide lipid A [extracellular space] + H+ [cytosol] + Phosphate [cytosol]
   Genes: yhbN [SFV_3230] and yhbG [SFV_3231] and yrbK [SFV_3229] and yjgP [SFV_4232] and yjgQ [SFV_4231]

3. Core oligosaccharide lipid A:hexadecanoate transferase (n-C16:0) (extracellular membrane)
   Core oligosaccharide lipid A + H+ + Hexadecanoate (n-C16:0) => H2O + Hepta-acylated core oligosaccharide lipid A (E. coli)  (extracellular space)
   Genes: crcA [SFV_0703]

4. Lipid A core kinase (periplasm)
   Core oligosaccharide lipid A + Undecaprenyl diphosphate => Core oligosaccharide lipid A diphosphate + Undecaprenyl phosphate  (periplasm)
   Genes: SFV_2252

5. Core oligosaccharide lipid A diphosphate transport via ABC system (periplasm to extracellular)
   ATP [cytosol] + Core oligosaccharide lipid A diphosphate [periplasm] + H2O [cytosol] => ADP [cytosol] + Core oligosaccharide lipid A diphosphate [extracellular space] + H+ [cytosol] + Phosphate [cytosol]
   Genes: yhbN [SFV_3230] and yhbG [SFV_3231] and yrbK [SFV_3229] and yjgP [SFV_4232] and yjgQ [SFV_4231]

6. Undecaprenyl phosphate transport (cytoplasm to periplasm)
   Undecaprenyl phosphate [periplasm] => Undecaprenyl phosphate [cytosol]

7. Undecaprenyl phosphate-L-Ara4FN transferase
   Undecaprenyl phosphate + Uridine 5''-diphospho-{beta}-4-deoxy-4-formamido-L-arabinose => Undecaprenyl phosphate-4-amino-4-formyl-L-arabinose + UDP  (cytosol)
   Genes: SFV_2324

8. Undecaprenyl phosphate-L-Ara4FN formylase
   H2O + Undecaprenyl phosphate-4-amino-4-formyl-L-arabinose => Formate + Undecaprenyl phosphate-4-amino-4-deoxy-L-arabinose  (cytosol)
   Genes: SFV_2326

9. Transport (cytoplasm to periplasm)
   Undecaprenyl phosphate-4-amino-4-deoxy-L-arabinose [cytosol] => Undecaprenyl phosphate-4-amino-4-deoxy-L-arabinose [periplasm]
   Genes: SFV_2328 and SFV_2329

10. 4-amino-4-deoxy-L-arabinotransferase (LPS lipid A modification, periplasmic face of membrane))
   Core oligosaccharide lipid A + Undecaprenyl phosphate-4-amino-4-deoxy-L-arabinose => 4-Amino-4-deoxy-L-arabinose modified core oligosaccharide lipid A + Undecaprenyl phosphate  (periplasm)
   Genes: SFV_2327

11. Arabinose modified core oligosaccharide lipid A transport via ABC system (periplasm to extracellular)
   4-Amino-4-deoxy-L-arabinose modified core oligosaccharide lipid A [periplasm] + ATP [cytosol] + H2O [cytosol] => 4-Amino-4-deoxy-L-arabinose modified core oligosaccharide lipid A [extracellular space] + ADP [cytosol] + H+ [cytosol] + Phosphate [cytosol]
   Genes: yhbN [SFV_3230] and yhbG [SFV_3231] and yrbK [SFV_3229] and yjgP [SFV_4232] and yjgQ [SFV_4231]

12. Enterobacterial common antigen (x4) core oligosaccharide lipid A transport via ABC system (periplasm to extracellular)
   ATP [cytosol] + (enterobacterial common antigen)x4 core oligosaccharide lipid A [periplasm] + H2O [cytosol] => ADP [cytosol] + (enterobacterial common antigen)x4 core oligosaccharide lipid A [extracellular space] + H+ [cytosol] + Phosphate [cytosol]
   Genes: yhbN [SFV_3230] and yhbG [SFV_3231] and yrbK [SFV_3229] and yjgP [SFV_4232] and yjgQ [SFV_4231]

13. Enterobacterial common antigen transferase (flippase, cytoplasm to periplasm)
   Undecaprenyl-diphospho N-acetylglucosamine-N-acetylmannosaminuronate-N-acetamido-4,6-dideoxy-D-galactose [cytosol] => Undecaprenyl-diphospho N-acetylglucosamine-N-acetylmannosaminuronate-N-acetamido-4,6-dideoxy-D-galactose [periplasm]
   Genes: wzxE [SFV_3712]

14. Enterobacterial common antigen polymerase (periplasm)
   2 Undecaprenyl-diphospho N-acetylglucosamine-N-acetylmannosaminuronate-N-acetamido-4,6-dideoxy-D-galactose => (enterobacterial common antigen)x2 undecaprenyl-diphosphate + H+ + Undecaprenyl diphosphate  (periplasm)
   Genes: wecF [SFV_3710] and wzzE [SFV_3719]

15. Enterobacterial common antigen polymerase (periplasm)
   (enterobacterial common antigen)x2 undecaprenyl-diphosphate + Undecaprenyl-diphospho N-acetylglucosamine-N-acetylmannosaminuronate-N-acetamido-4,6-dideoxy-D-galactose => (enterobacterial common antigen)x3 undecaprenyl-diphosphate + H+ + Undecaprenyl diphosphate  (periplasm)
   Genes: wecF [SFV_3710] and wzzE [SFV_3719]

16. Enterobacterial common antigen polymerase (periplasm)
   (enterobacterial common antigen)x3 undecaprenyl-diphosphate + Undecaprenyl-diphospho N-acetylglucosamine-N-acetylmannosaminuronate-N-acetamido-4,6-dideoxy-D-galactose => (enterobacterial common antigen)x4 undecaprenyl-diphosphate + H+ + Undecaprenyl diphosphate  (periplasm)
   Genes: wecF [SFV_3710] and wzzE [SFV_3719]

17. Glucosyltransferase I (LPS core synthesis)
   Inner core oligosaccharide lipid A (E coli) + UDPglucose => Glucosyl-inner core oligosaccharide lipid A + H+ + UDP  (cytosol)
   Genes: waaG [SFV_3900]

18. KDO(2)-lipid IV A transport via ABC system (periplasm to extracellular)
   ATP [cytosol] + H2O [cytosol] + KDO(2)-lipid IV(A) [periplasm] => ADP [cytosol] + H+ [cytosol] + KDO(2)-lipid IV(A) [extracellular space] + Phosphate [cytosol]
   Genes: yhbN [SFV_3230] and yhbG [SFV_3231] and yrbK [SFV_3229] and yjgP [SFV_4232] and yjgQ [SFV_4231]

19. 3-deoxy -D-manno-octulosonic -acid 8-phosphate synthase, EC 2.5.1.55
   D-Arabinose 5-phosphate + H2O + Phosphoenolpyruvate => 3-Deoxy-D-manno-octulosonate 8-phosphate + Phosphate  (cytosol)
   Genes: kdsA [SFV_1229]

20. 3-deoxy-manno-octulosonate-8-phosphatase, EC 3.1.3.45
   H2O + 3-Deoxy-D-manno-octulosonate 8-phosphate => 3-Deoxy-D-manno-2-octulosonate + Phosphate  (cytosol)
   Genes: yrbI [SFV_3228]

21. 3-deoxy-manno-octulosonate cytidylyltransferase, EC 2.7.7.38
   CTP + 3-Deoxy-D-manno-2-octulosonate => CMP-3-deoxy-D-manno-octulosonate + Diphosphate  (cytosol)
   Genes: kdsB [SFV_0919]

22. 3-deoxy-D-manno-octulosonic acid transferase, EC 2.4.99.12
   CMP-3-deoxy-D-manno-octulosonate + 2,3,2'3'-Tetrakis(beta-hydroxymyristoyl)-D-glucosaminyl-1,6-beta-D-glucosamine 1,4'-bisphosphate => CMP + H+ + KDO-lipid IV(A)  (cytosol)
   Genes: kdtA [SFV_3896]

23. 3-deoxy-D-manno-octulosonic acid transferase, EC 2.4.99.13
   CMP-3-deoxy-D-manno-octulosonate + KDO-lipid IV(A) => CMP + H+ + KDO(2)-lipid IV(A)  (cytosol)
   Genes: kdtA [SFV_3896]

24. Endotoxin Synthesis (lauroyl transferase), EC 2.3.1.241
   Dodecanoyl-ACP (n-C12:0ACP) + KDO(2)-lipid IV(A) => Acyl carrier protein + KDO(2)-lipid IV(A) with laurate  (cytosol)
   Genes: htrB [SFV_1077]

25. UDP-N-acetylglucosamine acyltransferase, EC 2.3.1.129
   (R)-3-Hydroxytetradecanoyl-[acyl-carrier protein] + UDP-N-acetyl-D-glucosamine <=> Acyl carrier protein + UDP-3-O-(3-hydroxytetradecanoyl)-N-acetylglucosamine  (cytosol)
   Genes: acpP [SFV_1114] and lpxA [SFV_0164]

26. UDP-3-O-acetylglucosamine deacetylase, EC 3.5.1.108
   H2O + UDP-3-O-(3-hydroxytetradecanoyl)-N-acetylglucosamine => Acetate + UDP-3-O-(3-hydroxytetradecanoyl)-D-glucosamine  (cytosol)
   Genes: lpxC [SFV_0089]

27. UDP-3-O-(3-hydroxymyristoyl)glucosamine acyltransferase, EC 2.3.1.191
   (R)-3-Hydroxytetradecanoyl-[acyl-carrier protein] + UDP-3-O-(3-hydroxytetradecanoyl)-D-glucosamine => Acyl carrier protein + H+ + UDP-2,3-bis(3-hydroxytetradecanoyl)glucosamine  (cytosol)
   Genes: lpxD [SFV_0162]

28. Lipid A disaccaride synthase, EC 2.4.1.182
   2,3-Bis(3-hydroxytetradecanoyl)-beta-D-glucosaminyl 1-phosphate + UDP-2,3-bis(3-hydroxytetradecanoyl)glucosamine => H+ + Lipid A Disaccharide + UDP  (cytosol)
   Genes: lpxB [SFV_0165]

29. Tetraacyldisaccharide 4'kinase, EC 2.7.1.130
   ATP + Lipid A Disaccharide => ADP + H+ + 2,3,2'3'-Tetrakis(beta-hydroxymyristoyl)-D-glucosaminyl-1,6-beta-D-glucosamine 1,4'-bisphosphate  (cytosol)
   Genes: ycaH [SFV_0916]

30. UDP-sugar hydrolase, EC 3.6.1.54
   H2O + UDP-2,3-bis(3-hydroxytetradecanoyl)glucosamine => 2 H+ + 2,3-Bis(3-hydroxytetradecanoyl)-beta-D-glucosaminyl 1-phosphate + UMP  (cytosol)
   Genes: ybbF [SFV_0482]

31. Endotoxin Synthesis (myristoyl transferase), EC 2.3.1.243
   KDO(2)-lipid IV(A) with laurate + Myristoyl-ACP (n-C14:0ACP) => Acyl carrier protein + KDO(2)-lipid (A)  (cytosol)
   Genes: msbB [SFV_1857]

32. Heptosyltransferase I (LPS core synthesis), EC 2.4
   ADP-L-glycero-D-manno-heptose + KDO(2)-lipid (A) => ADP + H+ + Heptosyl-kdo2-lipidA  (cytosol)
   Genes: waaC [SFV_3907]

33. Heptosyltransferase II (LPS core synthesis), EC 2
   ADP-L-glycero-D-manno-heptose + Heptosyl-kdo2-lipidA => ADP + H+ + Heptosyl-heptosyl-kdo2-lipidA  (cytosol)
   Genes: waaF [SFV_3908]

34. LPS heptose kinase I (LPS core synthesis)
   ATP + Heptosyl-heptosyl-kdo2-lipidA => ADP + H+ + Phospho-heptosyl-heptosyl-kdo2-lipidA  (cytosol)
   Genes: waaP [SFV_3901]

35. Heptosyltransferase III (LPS core synthesis)
   ADP-L-glycero-D-manno-heptose + Phospho-heptosyl-heptosyl-kdo2-lipidA => ADP + H+ + Heptosyl-phospho-heptosyl-heptosyl-kdo2-lipidA  (cytosol)
   Genes: waaQ [SFV_3899]

36. Lipid A transport via ABC system (periplasm)
   ATP [cytosol] + H2O [cytosol] + KDO(2)-lipid (A) [cytosol] => ADP [cytosol] + H+ [cytosol] + KDO(2)-lipid (A) [periplasm] + Phosphate [cytosol]
   Genes: msbA [SFV_0915]

37. Lipid A transport via ABC system (periplasm to extracellular)
   ATP [cytosol] + H2O [cytosol] + KDO(2)-lipid (A) [periplasm] => ADP [cytosol] + H+ [cytosol] + KDO(2)-lipid (A) [extracellular space] + Phosphate [cytosol]
   Genes: yhbN [SFV_3230] and yhbG [SFV_3231] and yrbK [SFV_3229] and yjgP [SFV_4232] and yjgQ [SFV_4231]

38. Lipid A:hexadecanoate transferase (n-C16:0) (extracellular membrane)
   H+ + Hexadecanoate (n-C16:0) + KDO(2)-lipid (A) => H2O + Hepta-acylated KDO(2)-lipid (A)  (extracellular space)
   Genes: crcA [SFV_0703]

39. Phosphoethanolamine transferase (c-C16:1)
   KDO(2)-lipid (A) + Phosphatidylethanolamine (dihexadec-9enoyl, n-C16:1) => 1,2-Diacyl-sn-glycerol (dihexadec-9-enoyl, n-C16:1) + Phosphoethanolamine KDO(2)-lipid (A)  (periplasm)
   Genes: yhjW [SFV_3541]

40. Phosphoethanolamine lipid A transport via ABC system (periplasm to extracellular)
   ATP [cytosol] + Phosphoethanolamine KDO(2)-lipid (A) [periplasm] + H2O [cytosol] => ADP [cytosol] + Phosphoethanolamine KDO(2)-lipid (A) [extracellular space] + H+ [cytosol] + Phosphate [cytosol]
   Genes: yhbN [SFV_3230] and yhbG [SFV_3231] and yrbK [SFV_3229] and yjgP [SFV_4232] and yjgQ [SFV_4231]

41. Phosphoethanolamine transferase (c-C16:1)
   KDO(2)-lipid (A) + Phosphatidylethanolamine (dioctadec-11-enoyl, n-C18:1) => 1,2-Diacyl-sn-glycerol (dioctadec-11-enoyl, n-C18:1) + Phosphoethanolamine KDO(2)-lipid (A)  (periplasm)
   Genes: yhjW [SFV_3541]

42. Endotoxin Synthesis (palmitoleoyl ACP)
   Cis-hexadec-9-enoyl-[acyl-carrier protein] (n-C16:1) + KDO(2)-lipid IV(A) => Acyl carrier protein + KDO(2)-lipid IV(A) with palmitoleoyl  (cytosol)
   Genes: ddg [SFV_2436]

43. Endotoxin Synthesis (myristoyl transferase)
   KDO(2)-lipid IV(A) with palmitoleoyl + Myristoyl-ACP (n-C14:0ACP) => Acyl carrier protein + Cold adapted KDO(2)-lipid (A)  (cytosol)
   Genes: msbB [SFV_1857]

44. Lipid (cold) A transport via ABC system (periplasm)
   ATP [cytosol] + H2O [cytosol] + Cold adapted KDO(2)-lipid (A) [cytosol] => ADP [cytosol] + H+ [cytosol] + Cold adapted KDO(2)-lipid (A) [periplasm] + Phosphate [cytosol]
   Genes: msbA [SFV_0915]

45. Cold lipid A transport via ABC system (periplasm to extracellular)
   ATP [cytosol] + H2O [cytosol] + Cold adapted KDO(2)-lipid (A) [periplasm] => ADP [cytosol] + H+ [cytosol] + Cold adapted KDO(2)-lipid (A) [extracellular space] + Phosphate [cytosol]
   Genes: yhbN [SFV_3230] and yhbG [SFV_3231] and yrbK [SFV_3229] and yjgP [SFV_4232] and yjgQ [SFV_4231]

46. O16 antigen (x4) core oligosaccharide lipid A transport via ABC system (periplasm to extracellular)
   ATP [cytosol] + H2O [cytosol] + (O16 antigen)x4 core oligosaccharide lipid A [periplasm] => ADP [cytosol] + H+ [cytosol] + (O16 antigen)x4 core oligosaccharide lipid A [extracellular space] + Phosphate [cytosol]
   Genes: yhbN [SFV_3230] and yhbG [SFV_3231] and yrbK [SFV_3229] and yjgP [SFV_4232] and yjgQ [SFV_4231]

47. Rhamanosyl-N-acetylglucosamyl-undecaprenyl diphosphate O-acetyltransferase (LPS O16 antigen biosynthesis)
   Acetyl-CoA + Rhamanosyl-N-acetylglucosamyl-undecaprenyl diphosphate => O-acetyl-rhamanosyl-N-acetylglucosamyl-undecaprenyl diphosphate + Coenzyme A  (cytosol)
   Genes: wbbJ

48. Glucosyltransferase II (LPS O16 antigen biosynthesis)
   Galactofuranosyl-glucosyl-O-acetyl-rhamanosyl-N-acetylglucosamyl-undecaprenyl diphosphate + UDPglucose => H+ + O16 antigen undecaprenyl diphosphate + UDP  (cytosol)

49. Sedoheptulose 7-phosphate isomerase, EC 5.3.1.28
   Sedoheptulose 7-phosphate => D-Glycero-D-manno-heptose 7-phosphate  (cytosol)
   Genes: gmhA [SFV_0306]

50. D-glycero-D-manno-heptose 7-phosphate kinase
   ATP + D-Glycero-D-manno-heptose 7-phosphate => ADP + D-Glycero-D-manno-heptose 1,7-bisphosphate + H+  (cytosol)
   Genes: SFV_3092

51. D-glycero-D-manno-heptose 1,7-bisphosphate phosphatase
   D-Glycero-D-manno-heptose 1,7-bisphosphate + H2O => D-Glycero-D-manno-heptose 1-phosphate + Phosphate  (cytosol)
   Genes: yaeD [SFV_0184]

52. D-glycero-D-manno-hepose 1-phosphate adenyltransferase, EC 2.7.7.70
   ATP + D-Glycero-D-manno-heptose 1-phosphate + H+ => ADP-D-glycero-D-manno-heptose + Diphosphate  (cytosol)
   Genes: SFV_3092

53. ADP-D-glycero-D-manno-heptose epimerase, EC 5.1.3.20
   ADP-D-glycero-D-manno-heptose => ADP-L-glycero-D-manno-heptose  (cytosol)
   Genes: rfaD [SFV_3909]

54. UDP-glucuronate C-4'' decarboxylase, EC 1.1.1.305
   Nicotinamide adenine dinucleotide + UDP-D-glucuronate => CO2 + Nicotinamide adenine dinucleotide - reduced + UDP-4-keto-pyranose  (cytosol)
   Genes: SFV_2325

55. UDP-4''-ketopentose:UDP-4-amino-4-deoxy-L-arabinose aminotransferase, EC 2.6.1.87
   L-Glutamate + UDP-4-keto-pyranose <=> 2-Oxoglutarate + Uridine 5''-diphospho-{beta}-4-deoxy-4-amino-L-arabinose  (cytosol)
   Genes: SFV_2323

56. UDP-L-Ara4N formyltransferase, EC 2.1.2.13
   10-Formyltetrahydrofolate + Uridine 5''-diphospho-{beta}-4-deoxy-4-amino-L-arabinose => H+ + 5,6,7,8-Tetrahydrofolate + Uridine 5''-diphospho-{beta}-4-deoxy-4-formamido-L-arabinose  (cytosol)
   Genes: SFV_2325

Subsystem: Lipopolysaccharide Biosynthesis / Recycling